EC 1.14.13.79: ent-kaurenoic acid oxidase (BRENDA)
Synonyms: ent-kaurenoate C-10 oxidase, ent-kaurenoic acid oxidase, ent-keurenoate oxidase, ent-keurenoic acid oxidase, gibberelin 12 synthase, KAO, Kao-A1 protein, Kao-B1 protein, Kao-D1 protein, OsKAO, synthase, gibberellin A12
MetaCyc pathways: gibberellin A12 biosynthesis; gibberellin biosynthesis IV (Gibberella fujikuroi)